# Rho GDP-dissociation inhibitor
KEGG ortholog K12462
Symbol: ARHGDI, RHOGDI

Pathways:
* Neurotrophin signaling pathway (map04722)
* Vasopressin-regulated water reabsorption (map04962)

Diseases:
* Nephrotic syndrome (H01657)

Functional classification:
* KEGG Orthology (KO) > Brite Hierarchies > Protein families: signaling and cellular processes > Exosome
* Exosome > Exosomal proteins > Exosomal proteins of haemopoietic cells  (B-cell, T-cell, DC-cell, reticulocyte, and mast cell)
* Exosome > Exosomal proteins > Exosomal proteins of other body fluids (saliva and urine)
* Exosome > Exosomal proteins > Exosomal proteins of colorectal cancer cells

Genes in model organisms:
* Homo sapiens (human): ARHGDIA, ARHGDIB, ARHGDIG
* Mus musculus (house mouse): Arhgdib, Arhgdig, Arhgdia
* Drosophila melanogaster (fruit fly): RhoGDI
* Caenorhabditis elegans (nematode): rhi-1
* Saccharomyces cerevisiae (budding yeast): RDI1
* Arabidopsis thaliana (thale cress): AT1G12070, AT1G62450, SCN1
* Rattus norvegicus (rat): Arhgdig, Arhgdia, Arhgdib
* Schizosaccharomyces pombe (fission yeast): rdi1
* Oryza sativa japonica (Japanese rice): 4324324, 4330540, 4340881

Cross-references:
* GO: 0005094

References:
* Yamashita T and Tohyama M. The p75 receptor acts as a displacement factor that releases Rho from Rho-GDI. Nat Neurosci 6:461-7 (2003) doi:10.1038/nn1045
* Gupta IR et al. ARHGDIA: a novel gene implicated in nephrotic syndrome. J Med Genet 50:330-8 (2013) doi:10.1136/jmedgenet-2012-101442
